Amino Acid Metabolism:Tyrosine metabolism in an organism that the file does not name
Subsystem of OptFlux repository model iCY1106, a genome-scale metabolic model of an organism that the file does not name. It holds 11 reactions and 14 genes.

1. homogentisate 1,2-dioxygenase, EC 1.13.11.5
   oxygen + homogentisate → H+ + 4-maleylacetoacetate  (peroxisome)
   Genes: MA-112-135

2. Maleylacetoacetate isomerase, EC 5.2.1.2
   4-maleylacetoacetate → 4-fumarylacetoacetate  (mitochondrion)
   Genes: (MA-101-338) or (MA-153-440)

3. Fumarylacetoacetase, EC 3.7.1.2
   water + 4-fumarylacetoacetate → H+ + fumarate + acetoacetate  (mitochondrion)
   Genes: MA-153-161

4. acylpyruvate hydrolase, EC 3.7.1.5
   water + 3-Fumarylpyruvate → H+ + pyruvate + fumarate  (cytoplasm)
   Genes: MA-184-330

5. acylpyruvate hydrolase, EC 3.7.1.5
   water + 3-Fumarylpyruvate → pyruvate + H+ + fumarate  (mitochondrion)
   Genes: MA-153-161

6. tyrosine aminotransferase, EC 2.6.1.1, 2.6.1.5, 2.6.1.9, 2.6.1.57
   2-oxoglutarate + l-tyrosine ⇌ l-glutamate + 4-hydroxyphenylpyruvate  (cytoplasm)
   Genes: (MA-189-169) or (MA-112-65) or (MA-189-361) or (MA-270-196) or (MA-73-575)

7. 4-hydroxyphenylpyruvate dioxygenase, EC 1.13.11.27
   oxygen + 4-hydroxyphenylpyruvate → carbon dioxide + homogentisate  (cytoplasm)
   Genes: MA-184-552

8. homogentisate 1,2-dioxygenase, EC 1.13.11.5
   oxygen + homogentisate → H+ + 4-maleylacetoacetate  (cytoplasm)
   Genes: MA-112-135

9. Maleylacetoacetate isomerase, EC 5.2.1.2
   4-maleylacetoacetate → 4-fumarylacetoacetate  (cytoplasm)
   Genes: MA-101-338

10. Fumarylacetoacetase, EC 3.7.1.2
   water + 4-fumarylacetoacetate → H+ + acetoacetate + fumarate  (cytoplasm)
   Genes: MA-190-8

11. tyrosine aminotransferase, EC 2.6.1.1
   2-oxoglutarate + l-tyrosine ⇌ l-glutamate + 4-hydroxyphenylpyruvate  (mitochondrion)
   Genes: (MA-334-14) or (MA-162-320)

Genes: MA-184-552, MA-112-135, MA-101-338, MA-153-440, MA-190-8, MA-153-161, MA-184-330, MA-189-169, MA-112-65, MA-189-361, MA-270-196, MA-73-575, MA-334-14, MA-162-320